Organism: Saccharopolyspora erythraea (strain ATCC 11635 / DSM 40517 / JCM 4748 / NBRC 13426 / NCIMB 8594 / NRRL 2338)

Member: 2-succinyl-5-enolpyruvyl-6-hydroxy-3-cyclohexene-1-carboxylate synthase, gene menD (SACE_6913), UniProt A4FPV1, EC 2.2.1.9
  isochorismate + 2-oxoglutarate + H(+) = 5-enolpyruvoyl-6-hydroxy-2-succinyl-cyclohex-3-ene-1-carboxylate + CO2 [RHEA:25593]
  Cofactors: Mg(2+), Mn(2+), thiamine diphosphate
  Evidence for the pathway: by sequence model

Pathway: menaquinone biosynthesis (quinol/quinone metabolism) in Saccharopolyspora erythraea (strain ATCC 11635 / DSM 40517 / JCM 4748 / NBRC 13426 / NCIMB 8594 / NRRL 2338).
